A drug

[Properties]
- Formula: C9H13NO2. C4H6O6
- Exact mass: 317.1111
- Mol weight: 317.29

[Efficacy]
- Antihypotensive, alpha-Adrenergic receptor agonist

[Targets]
- ADRA1
- ADRA2

[Pathways of the targets]
- Calcium signaling pathway (hsa04020)
- Neuroactive ligand-receptor interaction (hsa04080)
- Adrenergic signaling in cardiomyocytes (hsa04261)
- Vascular smooth muscle contraction (hsa04270)

[Class]
- Cardiovascular agent
- DG01703  Cardiotonic
- DG01702  Phenethylamine cardiotonic
- DG01456  Adrenergic receptor agonist
- DG01450  alpha-Adrenergic receptor agonist

Name of this drug: Metaraminol bitartrate (JAN/USP)
KEGG drug D01019
Also called: Aramine (TN)

[Classification]
- Anatomical Therapeutic Chemical (ATC) classification > C CARDIOVASCULAR SYSTEM > C01 CARDIAC THERAPY > C01C CARDIAC STIMULANTS EXCL. CARDIAC GLYCOSIDES > C01CA Adrenergic and dopaminergic agents > C01CA09 Metaraminol
- Drug groups > Cardiovascular agent > DG01703  Cardiotonic > DG01702  Phenethylamine cardiotonic > DG00218  Metaraminol
- Drug groups > Cardiovascular agent > DG01456  Adrenergic receptor agonist > DG01450  alpha-Adrenergic receptor agonist > DG00218  Metaraminol
- Target-based classification of drugs > G Protein-coupled receptors > Rhodopsin family > Adrenaline > ADRA1
- Target-based classification of drugs > G Protein-coupled receptors > Rhodopsin family > Adrenaline > ADRA2

[Comment]
- Phenethylamine derivative
- ATC code: C01CA09
- Chemical structure group: DG00218

[Cross-references]
- CAS: 33402-03-8
- PubChem: 7848082
- ChEBI: 6795
- LigandBox: D01019
- J-GLOBAL: J311.443K
